Lanosterol biosynthesis in Yarrowia lipolytica (strain CLIB 122 / E 150) (Yeast) (Candida lipolytica)

Class: Terpene metabolism

Sub-pathway: lanosterol from farnesyl diphosphate
Step 1 of 3: Squalene synthase, gene SQS1 (YALI0A10076g), UniProt Q9Y753, EC 2.5.1.21
  2 (2E,6E)-farnesyl diphosphate + NADPH + H(+) = squalene + 2 diphosphate + NADP(+) [RHEA:32295]
  2 (2E,6E)-farnesyl diphosphate + NADH + H(+) = squalene + 2 diphosphate + NAD(+) [RHEA:32299]
  Cofactors: Mg(2+)
  Location: Endoplasmic reticulum membrane; Multi-pass membrane protein
  Function: Catalyzes the condensation of 2 two farnesyl pyrophosphate moieties to form squalene. It is the first committed enzyme of the sterol biosynthesis pathway. Required for the biosynthesis of ergosterol.
